4-hydroxyestrone
Macaca fascicularis, Comparative Toxicogenomics Database, MeSH C026418

Interactions in context:
- UGT2B33 protein results in increased glucuronidation of 4-hydroxyestrone (PMID 10579317)
